GLDC (glycine dehydrogenase (decarboxylating))
Signalling relations curated in SPIKE. Organism: Homo sapiens.

Upstream: MYC activates (+) GLDC by transcription regulation. MYC putative target genes [Zeller 2006, PMID 17093053]